Automatic matches of the figure's words to Homo sapiens gene names (unchecked): TG, PDK1, IRS1, IRS2
Automatic matches of the figure's words to Mus musculus gene names (unchecked): Tg, Pdk1, Irs1, Irs2, Pv

Caption: After insulin binds to the insulin receptor, autophosphorylation of tyrosine residues in the intracellular subunit of each of the receptors causes docking and phosphorylation of Irs1/Irs2, followed by activation of the downstream kinase cascades, such as the PI3K/Akt pathway. For induction of SREBP1c, mTORC1 activation and concomitant inhibition of FoxO1 via the PI3K/Akt pathway are required. In addition to the DAG-PKCε pathway inhibiting physiological phosphorylation of the insulin receptor, hyperinsulinemia leads to downregulation of hepatic Irs2 expression, resulting in the progression of hepatic insulin resistance. GLUT2 is the major glucose transporter in hepatocytes. In response to an increase in the intracellular glucose concentration, ChREBP induces expression of various genes related to lipogenic enzymes, independent of insulin signaling. Due to elevated Irs1 expression in the perivenous (PV) zone, which is the primary site of lipogenesis, insulin signaling is rather enhanced in the presence of hyperinsulinemia despite the downregulation of Irs2, resulting in increased lipogenesis and development of steatosis. Independent of insulin signaling, ER stress also activates SREBP through increased cleavage of S1P by caspase-2.
Paper: Role of Insulin Resistance in MAFLD. Yoshitaka Sakurai, et al. Int J Mol Sci. 2021 Apr;22(8):4156. PMC8072900, F3
Pathway figure: Insulin Resistance in MAFLD
